deoxyribodipyrimidine photo-lyase (EC 4.1.99.3): catalytic mechanism

DNA is very sensitive to UV-radiation and other damaging agents. One result of UV radiation is the production of cyclobutane-type dimers formed from adjacent pyrimidine bases which block replication and thus have cytotoxic and mutagenic effects. Such damage is, however, effectively repaired by photolyases. Photoreactivation comprises several steps: damage recognition and binding of photolyase to DNA, photon absorption, interchromophoric energy transfer and electron transfer from the chromophore to the DNA. Two cofactors are required by the enzyme, the first, FAD, is essential for the light dependent repair process whilst the second (either 8-hydroxy-5-deazaflavin or 5,10-methenyltetrahydro-folic acid) acts as a light harvesting chromophore. The photolyases are divided into two groups according to their second cofactor.
Reference protein: Deoxyribodipyrimidine photo-lyase, phrB (P00914) of Escherichia coli (strain K12)
Reaction: photon (CHEBI:30212) + Thymine dimer (CHEBI:81145) => Two thymine residues (in DNA) (CHEBI:81146)

Catalytic residues:
- Asn342 (Asn341 in PDB 1dnp chain A, CATH 1.10.579.10): electrostatic stabiliser, hydrogen bond acceptor, hydrogen bond donor
- Trp383 (Trp382 in PDB 1dnp chain A, CATH 1.10.579.10): single electron acceptor, single electron donor, single electron relay
- Glu275 (Glu274 in PDB 1dnp chain A, CATH 1.25.40.80): electrostatic stabiliser, hydrogen bond acceptor, hydrogen bond donor, proton acceptor, proton donor
- Trp278 (Trp277 in PDB 1dnp chain A, CATH 1.25.40.80): electron tunneling medium, polar/non-polar interaction, single electron acceptor, single electron donor, single electron relay, van der waals interaction
- Trp307 (Trp306 in PDB 1dnp chain A, CATH 1.10.579.10): single electron acceptor, single electron donor, single electron relay
- Trp360 (Trp359 in PDB 1dnp chain A, CATH 1.10.579.10): single electron acceptor, single electron donor, single electron relay

Mechanism proposal 1 (rating 2 of 3): The reaction can be divided into five steps. First the light-harvesting cofactor absorbs a photon then the excitation energy is transferred to the catalytic cofactor. Thirdly an electron is transferred to the pyridimine dimer in the substrate. Fourthly the C5-C5 and C6-C6 sigma bonds of the cyclobutane ring are broken and finally the electron is transferred back to the flavin and the now intact DNA dissociates from the enzyme. The inert neutral radical form of FADH. created can be reactivated by irradiation of the enzyme with white light which causes electron transfer from Trp306. This form is actually able to split the dipyridimine under 280nm light by electron transfer from Trp277.
Step 1. Photoexcitation of the 5,10-Methenyltetrahydrofolate cofactor. The function of the 5,10-Methenyltetrahydrofolate cofactor is to gather light by absorption in the regions of near-UV and visible wavelengths [PMID:15721603]. The FAD cofactor is unusually bind in the C terminal domain by adopting a U shape conformation this allows the adenine moiety to contact the redox active isoalloxazine group.
Step 2. The 5,10-Methenyltetrahydrofolate cofactor donates activation energy to the FAD cofactor. To achieve its active state the flavin is reduced by a light driven process to a deprotonated FADH- species utilising an electron transfer pathway involving 3 conserved tryptophan residues with the order Trp306 -> Trp359 -> Trp382 -> FAD(H.). Transfer of the excitation energy from excited MHF473 to FADH- yields the excited singlet state FADH-*. In the absence of this second chromophore (MTHF) FADH-* can also be generated by direct photoexcitation of FADH- [PMID:15721603]. Evidence suggests the transfer of energy from the antennae pigments to FADH is via a Intermolecular Coulombic Decay.
Step 3. The FAD cofactor donates a single electron to Trp277, which relays it to the waiting DNA substrate. The substrate then deprotonates Glu274. Protonation of the electron-rich O4 oxygen of the 5' pyrimidine base (from the protonated Glu274) is concurrent with the electron transfer. This might be crucial to stabilise the radical anion cyclobutane pyrimidine dimer so that non-productive back-transfer of the electron onto the FADH. radical is avoided and bond cleavage is favoured [PMID:16699813]. It is thought that the electron transfer from FADH to the lesion occurs via electron tunneling.
Step 4. The radical intermediate undergoes a homolytic elimination which results in the cleavage of the four membered ring between the two nucleoside bases.
Step 5. The radical intermediate undergoes a second homolytic elimination which results in the cleavage of the second C-C bond between the two nucleoside bases.
Step 6. Glu274 deprotonates the DNA radical intermediate, which results in a single electron being transferred to Trp277, which relays the electron to FAD472. Releasing the DNA product and regenerating the active site. This is again thought to involve tunneling.
Chemical components: intermediate terminated, native state of cofactor regenerated, photochemical activation, radical propagation, overall product formed, native state of enzyme regenerated, electron transfer, unimolecular homolytic elimination, radical formation, cofactor used, electron relay, overall reactant used, intermediate formation, proton transfer, radical termination
References: Light-driven DNA repair by photolyases (PMID:16699813); Light-driven enzymatic catalysis of DNA repair: a review of recent biophysical studies on photolyase (PMID:15721603); Crystal structure of DNA photolyase from Escherichia coli (PMID:7604260); Crystal structure of DMA photolyase from Anacystis nidulans (PMID:9360600); Determinants of Photolyase's DNA Repair Mechanism in Mesophiles and Extremophiles. (PMID:29401372); Coexistence of Different Electron-Transfer Mechanisms in the DNA Repair Process by Photolyase. (PMID:27362906); A quantum chemical perspective on (6-4) photolesion repair by photolyases. (PMID:24145385)
